# sr1 regulon

Organism: Bacillus subtilis 168
Source: SubtiWiki

small regulatory RNA, regulatory peptide

Repressed targets (1):
- ahrC (BSU_24250), transcriptional regulator (ArgR family): translation inhibition

Function: control of arginine metabolism, glycolysis, and sporulation
Locus: BSU_14629
